MNXR184107: falcipain

Reaction: 2 a large peptide (>20 AA) (MNXM12089) = a globin fragment (MNXM8654) + H2O (WATER)
Not balanced or not checked.
Compounds:
- a large peptide (>20 AA) (MNXM12089; metacycM:Large-peptides)
- a globin fragment (MNXM8654; metacycM:Globin-Fragments)
- H2O (WATER; mnx:WATER), H2O, charge 0, SMILES [H]O[H]

The same reaction in each source database:
- ModelSEED rxn41543 (falcipain): H2O + Globin-Fragments = 2 Large-peptides
